OR2T34 (olfactory receptor, family 2, subfamily T, member 34)
Signalling relations curated in SPIKE. Organism: Homo sapiens.

Member of: Olfactory receptors-F2 (family)